Drug: Abecarnil (INN)
KEGG drug D02594

Properties
Formula: C24H24N2O4
Exact mass: 404.1736
Mol weight: 404.46

Efficacy
Antianxiety

Pathways of the targets
Neuroactive ligand-receptor interaction (hsa04080)
GABAergic synapse (hsa04727)

Classification
Target-based classification of drugs > Ion channels > Ligand-gated ion channels > GABA (ionotropic) > GABR

Comment
carboline derivative

Cross-references
CAS: 111841-85-1
PubChem: 17396765
LigandBox: D02594
J-GLOBAL: J258.551K
